iCstr1116FB23 (BioModels MODEL2304270004): genome-scale metabolic model of Corynebacterium striatum
Publication: PMID 37936955
Description: This model was further processed with the JSBML-based ModelPolisher application.

The model has 1792 reactions, 1214 metabolites and 752 genes. Metabolites by compartment: default 1214.

Subsystems (reactions, genes):
- Reactions with no subsystem: 1079, 422
- Metabolic pathways: 466, 393
- Exchange and demand reactions: 219, 0
- Biosynthesis of secondary metabolites: 193, 205
- Microbial metabolism in diverse environments: 112, 122
- Biosynthesis of amino acids: 92, 103
- Biosynthesis of cofactors: 81, 79
- Nucleotide metabolism: 66, 53
- Carbon metabolism: 58, 75
- Purine metabolism: 50, 50
- Pyrimidine metabolism: 39, 35
- Fatty acid degradation: 28, 11
- Fatty acid metabolism: 28, 13
- 2-Oxocarboxylic acid metabolism: 27, 25
- Glycine, serine and threonine metabolism: 26, 33
- Pyruvate metabolism: 24, 27
- Glyoxylate and dicarboxylate metabolism: 22, 25
- Arginine and proline metabolism: 21, 7
- Fatty acid elongation: 21, 7
- Alanine, aspartate and glutamate metabolism: 20, 24
- Carbon fixation pathways in prokaryotes: 20, 27
- Cysteine and methionine metabolism: 20, 21
- Phenylalanine, tyrosine and tryptophan biosynthesis: 19, 21
- Arginine biosynthesis: 18, 18
- Amino sugar and nucleotide sugar metabolism: 16, 14
- Methane metabolism: 16, 26
- Porphyrin metabolism: 16, 16
- Pantothenate and CoA biosynthesis: 15, 14
- One carbon pool by folate: 15, 13
- Propanoate metabolism: 14, 16
- Biosynthesis of nucleotide sugars: 14, 13
- Valine, leucine and isoleucine biosynthesis: 14, 12
- Butanoate metabolism: 13, 20
- Glycolysis / Gluconeogenesis: 13, 17
- Terpenoid backbone biosynthesis: 12, 11
- Riboflavin metabolism: 12, 10
- Histidine metabolism: 12, 14
- Nicotinate and nicotinamide metabolism: 12, 11
- Pentose phosphate pathway: 11, 7
- Phenylalanine metabolism: 10, 7
- Valine, leucine and isoleucine degradation: 10, 15
- Folate biosynthesis: 10, 14
- Glycerolipid metabolism: 10, 15
- Fructose and mannose metabolism: 10, 7
- Carbon fixation in photosynthetic organisms: 9, 11
- Lysine degradation: 8, 10
- Sulfur metabolism: 8, 11
- Lysine biosynthesis: 8, 11
- Tyrosine metabolism: 8, 9
- Vitamin B6 metabolism: 8, 4
- D-Amino acid metabolism: 7, 9
- Citrate cycle (TCA cycle): 7, 9
- Starch and sucrose metabolism: 7, 8
- Degradation of aromatic compounds: 6, 2
- Tryptophan metabolism: 6, 11
- Glutathione metabolism: 6, 10
- Ubiquinone and other terpenoid-quinone biosynthesis: 6, 6
- Carbapenem biosynthesis: 5, 4
- Peptidoglycan biosynthesis: 5, 7
- Thiamine metabolism: 5, 6
- Galactose metabolism: 5, 5
- O-Antigen nucleotide sugar biosynthesis: 5, 6
- Benzoate degradation: 4, 5
- Nitrogen metabolism: 4, 4
- beta-Alanine metabolism: 3, 7
- Taurine and hypotaurine metabolism: 3, 3
- Cyanoamino acid metabolism: 3, 2
- Glucosinolate biosynthesis: 3, 1
- Inositol phosphate metabolism: 3, 4
- Fatty acid biosynthesis: 2, 3
- C5-Branched dibasic acid metabolism: 2, 4
- Atrazine degradation: 2, 1
- Monobactam biosynthesis: 2, 3
- Biosynthesis of unsaturated fatty acids: 2, 2
- Glycerophospholipid metabolism: 2, 2
- Pentose and glucuronate interconversions: 2, 2
- Streptomycin biosynthesis: 2, 4
- Tropane, piperidine and pyridine alkaloid biosynthesis: 2, 3
- Biosynthesis of various plant secondary metabolites: 2, 3
- Novobiocin biosynthesis: 2, 3
- Aflatoxin biosynthesis: 1, 2
- Chloroalkane and chloroalkene degradation: 1, 2
- Styrene degradation: 1, 1
- Phenazine biosynthesis: 1, 3
- Aminobenzoate degradation: 1, 2
- Biosynthesis of type II polyketide products: 1, 2
- Aminoacyl-tRNA biosynthesis: 1, 2
- Caprolactam degradation: 1, 0
- Neomycin, kanamycin and gentamicin biosynthesis: 1, 2
- Dioxin degradation: 1, 0
- Xylene degradation: 1, 0
- Biosynthesis of siderophore group nonribosomal peptides: 1, 1
- Ascorbate and aldarate metabolism: 1, 0
- Biosynthesis of various antibiotics: 1, 1
- Benzoxazinoid biosynthesis: 1, 2
- Isoquinoline alkaloid biosynthesis: 1, 2

Biomass reaction Growth: 0.000223 10-Formyltetrahydrofolate + 0.513689 L-Alanine + 0.000223 S-Adenosyl-L-methionine + 0.295792 L-Arginine + 0.241055 L-Asparagine + 0.241055 L-Aspartate + 54.1248 ATP + 0.005205 Calcium + 0.005205 Chloride + 0.000576 Coenzyme A + 0.0001 Co2+ + 0.133508 CTP + 0.000709 Copper + 0.09158 L-Cysteine + 0.026166 DATP + 0.027017 DCTP + 0.027017 DGTP + 0.026166 DTTP + 0.000223 Flavin adenine dinucleotide oxidized + 0.006715 Fe2+ + 0.007808 Iron (Fe3+) + 0.26316 L-Glutamine + 0.26316 L-Glutamate + 0.612638 Glycine + 0.215096 GTP + 48.6015 H2O + 0.094738 L-Histidine + 0.290529 L-Isoleucine + 0.195193 Potassium + 0.450531 L-Leucine + 0.343161 L-Lysine + 0.153686 L-Methionine + 0.008675 Magnesium + 0.000223 5,10-Methylenetetrahydrofolate + 0.000691 Manganese + 0.0001 Menaquinol 8 + 0.001831 Nicotinamide adenine dinucleotide + 0.000447 Nicotinamide adenine dinucleotide phosphate + 0.185265 L-Phenylalanine + 0.221055 L-Proline + 0.000223 Pyridoxal 5'-phosphate + 0.000223 Riboflavin + 0.215792 L-Serine + 0.004338 Sulfate + 0.000223 5,6,7,8-Tetrahydrofolate + 0.000223 Thiamine diphosphate + 0.253687 L-Threonine + 0.056843 L-Tryptophan + 0.137896 L-Tyrosine + 0.1 Undecaprenyl-diphospho-N-acetylmuramoyl-(N-acetylglucosamine)-L-ala-D-glu-meso-2,6-diaminopimeloyl-D-ala-D-ala + 0.144104 UTP + 0.423162 L-Valine + 0.000341 Zinc => 53.95 ADP + 53.95 H+ + 53.9457 Phosphate + 0.773903 Diphosphate